The DUF2070 (DUF2070) Family (TC 9.B.248)

Transporter Classification Database family. Class 9: Incompletely Characterized Transport Systems; subclass 9.B: Putative transport proteins.

The DUF2070 (DUF2070) Family

Proteins of this family have a variety of topologies, usually from 5 to 10 TMSs with all but one in the N-terminal part of the protein and one near the C-terminus. These proteins may be oligosaccharyl transferases, resembling archaeosortase A system-associated proteins Almost all members of this family are found in archaea.